ZFAND2A (Homo sapiens): relations recorded in Comparative Toxicogenomics Database
Gene-to-gene relations here were derived automatically, often by joining two papers through a shared chemical. They need not mean that one gene acts on the other.

ZFAND2A changes the state of CASP3 [PMID 31540997]; CASP7 [PMID 31540997]; CASP8 [PMID 31540997]; CASP9 [PMID 31540997]; PARP1 [PMID 31540997].
ZFAND2A has its expression controlled by BMP4 [PMID 34480604]; EGF [PMID 34480604]; FGF1 [PMID 34480604]; FGF2 [PMID 34480604]; FGF9 [PMID 34480604]; HGF [PMID 34480604]; HSF1 [PMID 24619424]; HSF2 [PMID 24619424]; INHBA [PMID 34480604]; INS [PMID 28628672]; PPARA [PMID 19710929]; RELA [PMID 19747488]; RGS2 [PMID 34170685]; WNT3A [PMID 34480604].
ZFAND2A has its state changed by AQP7 [PMID 11972053, 32406909]; AQP9 [PMID 11972053, 19341753, 32406909]; AS3MT [PMID 28537708, 32406909]; CTSL [PMID 23968587, 32406909]; GSTO1 [PMID 16930657, 32406909]; PNP [PMID 12928150, 19248796, 32406909]; SLCO1B1 [PMID 16479312, 32406909].
ZFAND2A is affected by (+)-catechin [PMID 24763279]; (-)-epigallocatechin 3-gallate [PMID 22079256]; 17beta-estradiol [PMID 20106945]; 2,2',4,4'-Tetrabromodiphenyl ether [PMID 19095052]; 2-palmitoylglycerol [PMID 37199045]; 3-isobutyl-1-methyl-7H-xanthine [PMID 28628672]; 4,4'-sulfonyldiphenol [PMID 28628672]; Bardoxolone methyl [PMID 34480604, 35724838]; CGP 52608 [PMID 28238834]; CHIR 99021 [PMID 34480604]; Copper [PMID 19747488, 20971185, 24690739]; Enterolactone [PMID 19167446]; L-ascorbic acid [PMID 34480604]; L-ascorbic acid 2-phosphate [PMID 34480604]; Licochalcone B [PMID 33647349]; N(alpha)-methyl-L-tryptophan [PMID 31054353]; N-acetyl-L-cysteine [PMID 18723479]; N-benzyloxycarbonyl-L-leucyl-L-leucyl-L-leucinal [PMID 24619424, 31540997]; Polystyrenes [PMID 25102311]; Silver [PMID 26014281, 27131904, 28959546]; Tungsten carbide [PMID 23052192]; XAV939 [PMID 34480604]; Zinc deficiency [PMID 18593933]; acrylamide [PMID 28959563, 32763439]; aflatoxin B1 [PMID 19770486, 27153756].
ZFAND2A is affected by andrographolide [PMID 35724838]; antimycin A [PMID 33512557]; aristolochic acid A [PMID 33212167]; arotinoid acid [PMID 34480604]; arsenite(3-) [PMID 32406909]; azathioprine [PMID 22623647]; azoxystrobin [PMID 33512557]; benzo[a]pyrene [PMID 19770486, 21569818, 21632981, 22228805, 27901495, 32234424]; benzo[a]pyrene diol epoxide I [PMID 19150397]; bilirubin IXalpha [PMID 20196124]; bisphenol A [PMID 21786754, 30903817]; bisphenol F [PMID 28628672]; bortezomib [PMID 20830808, 20977926, 24619424, 31540997]; cadmium atom [PMID 21172416, 24376830, 31738976, 33559965]; carfilzomib [PMID 31540997]; chloropicrin [PMID 26352163]; cisplatin [PMID 19561079]; cobalt atom [PMID 23052192]; cobalt dichloride [PMID 19320972, 24386269]; copper(II) sulfate [PMID 19549813]; cortisol [PMID 34480604]; coumestrol [PMID 19167446]; crotonaldehyde [PMID 20471460]; cyclosporin A [PMID 19159671, 20106945, 21632981, 25562108, 27989131]; deguelin [PMID 33512557].
ZFAND2A is affected by dexamethasone [PMID 28628672]; diazinon [PMID 22964155]; diethyl maleate [PMID 33545341, 34480604]; diquat [PMID 21172416]; disulfiram [PMID 24690739]; diuron [PMID 35967413]; doxorubicin [PMID 29803840]; elesclomol [PMID 18723479]; ethyl methanesulfonate [PMID 23649840]; fenpyroximate [PMID 33512557]; formaldehyde [PMID 20655997, 23649840]; indometacin [PMID 28628672]; ixazomib [PMID 31540997]; menadione [PMID 20044591]; methotrexate [PMID 24449571]; methyl methanesulfonate [PMID 23649840]; methylarsonous acid [PMID 23487506]; methylisothiazolinone [PMID 31629900]; naphthoquinone [PMID 23811387]; ozone [PMID 35430440]; paracetamol [PMID 11264010, 18544908, 21420995, 32479839, 33387578]; perfluorononanoic acid [PMID 32588087]; phenobarbital [PMID 19159669, 23091169]; picoxystrobin [PMID 33512557]; pirinixic acid [PMID 19710929].
ZFAND2A is affected by potassium chromate [PMID 22079256]; pyrimidifen [PMID 33512557]; rotenone [PMID 33512557]; silicon dioxide [PMID 25895662]; sulforaphane [PMID 35724838]; tebufenpyrad [PMID 33512557]; temozolomide [PMID 31758290]; thapsigargin [PMID 22378314, 29453283]; tunicamycin [PMID 22378314, 29453283]; valproic acid [PMID 17292431, 23179753, 25064622, 25979313, 28001369, 29154799].
ZFAND2A is in a complex with G3BP1; RORA.